Organism: Homo sapiens

Regulation collected from pathway and interaction resources:
ATR (Serine/threonine-protein kinase ATR) activates [this complex] [SPIKE; PMID 15494392, 15838517, 18319725]
CREBBP (Histone lysine acetyltransferase CREBBP) activates [this complex] [SPIKE; PMID 10753885, 15126619, 18319725]
EP300 (Histone acetyltransferase p300) activates [this complex] [SPIKE; PMID 10753885, 15126619, 18319725]
KAT2B (Histone acetyltransferase KAT2B) activates [this complex] [SPIKE; PMID 10753885, 15126619, 18319725]
CHEK2 (Serine/threonine-protein kinase Chk2) activates [this complex] [SPIKE; PMID 18319725]
HDAC1 (Histone deacetylase 1) activates [this complex] [SPIKE; PMID 18319725]

Intercellular roles and location: intracellular

Target: E2F1+TFDP1
Identifier: complex of Q01094_Q14186